Decrease, elavl3
Key event 2196, AOP-Wiki

Level of organisation: Molecular
Upstream events: Increase, CNS Neural cell death
Downstream events: N/A, Neurodegeneration

Part of:
- Neuron defect induced early behavioral change (AOP 471, as key event)